MNXR189008: UTP uridine 5'-phosphotransferase

Reaction: UTP (MNXM1101474) + uridine (MNXM1103104) = UDP (MNXM1102128) + UMP (MNXM1104823) + H(+) (MNXM1)
Mass and charge balanced.
Compounds:
- UTP (MNXM1101474; chebi:46398), C9H11N2O15P3, charge -4, SMILES O=C1C=CN([C@@H]2O[C@H](COP(=O)([O-])OP(=O)([O-])OP(=O)([O-])[O-])[C@@H](O)[C@H]2O)C(=O)N1
- uridine (MNXM1103104; chebi:16704), C9H12N2O6, charge 0, SMILES O=C1C=CN([C@@H]2O[C@H](CO)[C@@H](O)[C@H]2O)C(=O)N1
- UDP (MNXM1102128; chebi:58223), C9H11N2O12P2, charge -3, SMILES O=C1C=CN([C@@H]2O[C@H](COP(=O)([O-])OP(=O)([O-])[O-])[C@@H](O)[C@H]2O)C(=O)N1
- UMP (MNXM1104823; chebi:57865), C9H11N2O9P, charge -2, SMILES O=C1C=CN([C@@H]2O[C@H](COP(=O)([O-])[O-])[C@@H](O)[C@H]2O)C(=O)N1
- H(+) (MNXM1; mnx:PROTON), H, charge 1, SMILES [H+]
EC numbers: 2.7.1.48 (uridine/cytidine kinase)

The same reaction in each source database:
- BiGG UDUPP (UTP uridine 5'-phosphotransferase): UDP C9H11N2O12P2 + UMP C9H11N2O9P = Uridine + UTP C9H11N2O15P3
- BiGG UTUP (UTP:uridine 5'-phosphotransferase): H+ + UDP C9H11N2O12P2 + UMP C9H11N2O9P = Uridine + UTP C9H11N2O15P3
- ModelSEED rxn00712 (UTP:uridine 5'-phosphotransferase; R00967): UTP + Uridine = UDP + H+ + UMP
- VMH URIK4: UTP + Uridine => h + UDP + UMP
